OptFlux repository model iCAC490: Glutamate metabolism
Organism: Clostridium acetobutylicum ATCC 824
7 reactions and 7 genes.

reaction | equation | compartment | EC | gene rule | PMID
R00248: L-Glutamate:NADP+ oxidoreductase (deaminating) | NADPH + NH3 + 2-Oxoglutarate + 0.01 H+ => H2O + NADP+ + L-Glutamate | cytoplasm | 1.4.1.3, 1.4.1.4 | CAC0737 | -
R00253: L-Glutamate:ammonia ligase (ADP-forming) | ATP + NH3 + L-Glutamate => ADP + Orthophosphate + L-Glutamine + 0.51 H+ | cytoplasm | 6.3.1.2 | CAC2658 | -
R00114: L-Glutamate:NADP+ oxidoreductase (transaminating) | NADPH + 2-Oxoglutarate + L-Glutamine => NADP+ + 2 L-Glutamate | cytoplasm | 1.4.1.13 | CAC0764|CAC1673|CAC1674 | -
R01072: 5-phosphoribosylamine:diphosphate phospho-alpha-D-ribosyltransferase | Diphosphate + L-Glutamate + 1.38 H+ + 5-Phosphoribosylamine <=> H2O + L-Glutamine + 5-Phospho-alpha-D-ribose 1-diphosphate | cytoplasm | 2.4.2.14 | CAC1392 | -
R00257: Deamido-NAD+:L-glutamine amido-ligase (AMP-forming) | H2O + ATP + L-Glutamine + Deamino-NAD+ => NAD+ + Diphosphate + AMP + L-Glutamate + 1.22 H+ | cytoplasm | 6.3.5.1 | CAC1050|CAC1782 | -
R00575: hydrogen-carbonate:L-glutamine amido-ligase (ADP-forming, | H2O + 2 ATP + L-Glutamine + HCO3- => 2 ADP + Orthophosphate + L-Glutamate + 1.51 H+ + Carbamoyl phosphate | cytoplasm | 6.3.5.5 | CAC2644|CAC2645 | -
R01231: Xanthosine-5'-phosphate:L-glutamine amido-ligase (AMP-forming) | H2O + ATP + L-Glutamine + Xanthosine 5'-phosphate => Diphosphate + AMP + L-Glutamate + 2.21 H+ + GMP | cytoplasm | 6.3.5.2 | CAC2700 | -

Genes: CAC0764|CAC1673|CAC1674, CAC0737, CAC2658, CAC1050|CAC1782, CAC2644|CAC2645, CAC1392, CAC2700